Reaction: a 5'-end dephospho-ribonucleoside-RNA (MNXM1090787) + ATP (MNXM3) = a 5'-end 5'-phospho-ribonucleoside-RNA (MNXM1091045) + ADP (MNXM40333)
Not balanced or not checked.
Compounds:
- a 5'-end dephospho-ribonucleoside-RNA (MNXM1090787; rheaG:13936)
- ATP (MNXM3; chebi:30616), C10H12N5O13P3, charge -4, SMILES NC1=NC=NC2=C1N=CN2[C@@H]1O[C@H](COP(=O)([O-])OP(=O)([O-])OP(=O)([O-])[O-])[C@@H](O)[C@H]1O
- a 5'-end 5'-phospho-ribonucleoside-RNA (MNXM1091045; rheaG:15179)
- ADP (MNXM40333; chebi:456216), C10H12N5O10P2, charge -3, SMILES NC1=NC=NC2=C1N=CN2[C@@H]1O[C@H](COP(=O)([O-])OP(=O)([O-])[O-])[C@@H](O)[C@H]1O

The same reaction in each source database:
- Rhea: a 5'-end dephospho-ribonucleoside-RNA + ATP = a 5'-end 5'-phospho-ribonucleoside-RNA + ADP + H(+)

Names: polynucleotide 5'-hydroxyl-kinase
EC numbers: 2.7.1.78 (polynucleotide 5'-hydroxyl-kinase)
Source identifiers: Rhea 54580
MetaNetX MNXR170316
